Category: Alpha/beta heterodimer
Organism: Homo sapiens
Source: UniProt tissue, tissue

Members (3):
- ENO1, ENO2, ENO3